Curated lipid reactions of one Mus musculus enzyme (SwissLipids):

- 3β-hydroxyandrost-5-en-17-one + O2 + reduced [NADPH—hemoprotein reductase] => 3β,7α-dihydroxyandrost-5-en-17-one + H+ + H2O + oxidized [NADPH—hemoprotein reductase] [RHEA:46193]
- O2 + pregnenolone + reduced [NADPH—hemoprotein reductase] => 7α-hydroxypregnenolone + H+ + H2O + oxidized [NADPH—hemoprotein reductase] [RHEA:46197]
- O2 + NADPH + 25-hydroxycholesterol + H+ => 7alpha,25-dihydroxycholesterol + NADP+ + H2O [RHEA:24309]
- (25R)-cholest-5-ene-3beta,26-diol + O2 + NADPH + H+ => (25R)-cholest-5-ene-3beta,7alpha,26-triol + NADP+ + H2O [RHEA:19042]
- (22R)-22-hydroxycholesterol + O2 + H+ + NADPH => H2O + (22R,7alpha)-dihydroxycholesterol + NADP+ [RHEA:46461]
- H+ + NADPH + (24S)-25-epoxycholesterol + O2 => H2O + NADP+ + (24S,25)-epoxy-7alpha-hydroxycholesterol [RHEA:46465]
- O2 + (24S)-24-hydroxycholesterol + reduced-[NADPH--hemoprotein reductase] => H2O + (24S)-7alpha-dihydroxycholesterol + H+ + oxidized-[NADPH--hemoprotein reductase] [RHEA:46125]

Together, these records describe Cyp7b1 (Cytochrome P450 7B1, Q60991), Mus musculus.